Caption: The biosynthetic pathway of UDP-GlcNAc in prokaryotes and eukaryotes were different. In prokaryotes, UDP-GlcNAc was biosynthesized through reactions (1), (2), (3) and (6); In eukaryotes, UDP-GlcNAc was formed through reactions (1), (4), (5) and (6). The reactions catalyzed by phosphoglucosamine mutase (GlmM) and glucosamine-1-phosphate acetyl transferase (GlmU) were unique to prokaryotes.
Paper: Identification of M. tuberculosis Rv3441c and M. smegmatis MSMEG_1556 and Essentiality of M. smegmatis MSMEG_1556. Shuang Li, et al. PLoS One. 2012;7(8):e42769. PMC3414508, F1
Pathway figure: Identification of M. tuberculosis Rv3441c and M. smegmatis MSMEG_1556 and Essentiality of M. smegmatis MSMEG_1556
